# CSNK2A1 (part 2 of 2)
Organism: Homo sapiens
Modification: phosphorylation
Protein name: Casein kinase II subunit alpha

Substrates and sites (the sources may list a subunit or partner of the modifying enzyme):
1. MAZ: Ser460 [HPRD, KEA, PhosphoSite, SIGNOR; PMID 10448092]
2. MCM2: Ser13 [HPRD, KEA, PhosphoSite, SIGNOR, phosphoELM; PMID 16446360]; Ser27 [HPRD, PhosphoSite, phosphoELM]; Ser40 [HPRD, KEA, PhosphoSite, phosphoELM; PMID 16446360]; Ser41 [HPRD, KEA, PhosphoSite, phosphoELM; PMID 16446360]; Ser53 [HPRD, KEA, PhosphoSite, phosphoELM; PMID 16446360]; Ser108 [HPRD, KEA, PhosphoSite, phosphoELM; PMID 16446360]; Ser139 [HPRD, KEA, PhosphoSite, phosphoELM; PMID 16899510]
3. MDC1: Ser218 [PhosphoSite]; Thr220 [PhosphoSite]; Ser299 [HPRD, PhosphoSite, SIGNOR, phosphoELM; PMID 18678890]; Thr301 [HPRD, PhosphoSite, SIGNOR, phosphoELM; PMID 18678890]; Ser329 [HPRD, PhosphoSite, phosphoELM]; Thr331 [HPRD, PhosphoSite, phosphoELM]; Ser376 [HPRD, PhosphoSite, SIGNOR, phosphoELM; PMID 18678890]; Thr378 [HPRD, PhosphoSite, SIGNOR, phosphoELM; PMID 18678890]; Ser402 [HPRD, PhosphoSite, phosphoELM]; Thr404 [HPRD, PhosphoSite, phosphoELM]; Ser453 [HPRD, PhosphoSite, phosphoELM]; Thr455 [HPRD, PhosphoSite, SIGNOR, phosphoELM; PMID 18678890]
4. MDM2: Ser260 [PhosphoSite]; Ser266 [PhosphoSite, phosphoELM]; Ser269 [PhosphoSite]; Ser275 [PhosphoSite, phosphoELM]
5. MECOM: Ser538 [PhosphoSite]; Ser726 [PhosphoSite, SIGNOR; PMID 23858473]; Ser858 [PhosphoSite]
6. MEF2A: Ser289 [KEA, PhosphoSite, phosphoELM; PMID 12586839]
7. MEF2C: Ser59 [HPRD, KEA, RLIMS-P, SIGNOR, phosphoELM; PMID 8663403]
8. MLH1: Ser477 [PhosphoSite]
9. MME: Ser6 [HPRD, PhosphoSite, SIGNOR; PMID 20957047]
10. MRE11: Ser558 [PhosphoSite, SIGNOR; PMID 28436950]; Ser561 [PhosphoSite, SIGNOR; PMID 28436950]; Ser649 [HPRD, PhosphoSite, phosphoELM]; Ser688 [PhosphoSite, SIGNOR; PMID 28436950]; Ser689 [PhosphoSite, SIGNOR; PMID 28436950]
11. MRTO4: Ser229 [PhosphoSite]; Ser233 [PhosphoSite]; Ser235 [PhosphoSite]
12. MS4A1: Ser231 [HPRD, KEA, PhosphoSite, SIGNOR, phosphoELM; PMID 7678037]; Thr250 [HPRD, KEA, PhosphoSite, SIGNOR, phosphoELM; PMID 7678037]; Ser289 [HPRD, KEA, SIGNOR, phosphoELM; PMID 7678037]
13. MUS81: Ser87 [PhosphoSite, SIGNOR; PMID 29850896]
14. MYB: Ser11 [HPRD, KEA, PhosphoNetworks, PhosphoSite, SIGNOR, phosphoELM; PMID 11313925, 7735324]; Ser12 [HPRD, KEA, PhosphoNetworks, PhosphoSite, SIGNOR, phosphoELM; PMID 11313925, 7735324]
15. MYBL1: Ser7 [PhosphoSite]
16. MYBL2: Thr18 [PhosphoSite]
17. MYC: Ser249 [PhosphoSite]; Ser250 [PhosphoSite]; Ser252 [PhosphoSite]; Ser347 [PhosphoSite]; Ser348 [PhosphoSite]
18. MYCN: Ser261 [HPRD, KEA, PhosphoNetworks, PhosphoSite, SIGNOR, phosphoELM; PMID 1425701]; Ser263 [HPRD, KEA, PhosphoNetworks, PhosphoSite, SIGNOR, phosphoELM; PMID 1425701]
19. MYF5: Ser49 [HPRD, KEA, PhosphoSite, SIGNOR, phosphoELM; PMID 9461343]; Ser133 [HPRD, KEA, PhosphoSite, SIGNOR, phosphoELM; PMID 9461343]
20. MYH10: Ser1952 [PhosphoSite]; Ser1956 [PhosphoSite]; Thr1960 [PhosphoSite]; Ser1965 [PhosphoSite]; Ser1975 [PhosphoSite]; Ser1983 [HPRD, PhosphoSite, phosphoELM]; Ser1987 [HPRD, PhosphoSite, phosphoELM]; Thr1991 [HPRD, PhosphoSite, phosphoELM]; Ser1996 [HPRD, PhosphoSite]; Ser2006 [HPRD, PhosphoSite]
21. MYH2: Ser1921 [PhosphoSite]
22. MYH9: Ser1916 [PhosphoSite]; Ser1943 [HPRD, PhosphoSite, SIGNOR, phosphoELM; PMID 17567956, 18971378, 21316371, 22123909]
23. MYL12B: Thr135 [PhosphoSite]
24. NASP: Ser158 [PhosphoSite]; Ser497 [SIGNOR; PMID 29733298]
25. NCAPG: Ser973 [PhosphoSite]; Ser975 [PhosphoSite]
26. NCAPH: Ser570 [PhosphoSite]
27. NCF1: Ser208 [KEA, PhosphoSite, phosphoELM; PMID 11485312, 11535139]; Ser283 [KEA, PhosphoSite, phosphoELM; PMID 11485312, 11535139]; Ser348 [KEA, PhosphoSite, phosphoELM; PMID 11485312, 11535139, 15629715, 8089108, 8626435]
28. NCOA2: Ser469 [HPRD, PhosphoSite]; Ser487 [HPRD, PhosphoSite]; Ser493 [HPRD, PhosphoSite]; Ser499 [HPRD, PhosphoSite]
29. NCOR1: Ser2436 [PhosphoSite]
30. NCOR2: Ser2511 [HPRD, PhosphoSite, phosphoELM]
31. NFATC1: Ser187 [NCI-PID, PhosphoSite; PMID 10652349]
32. NFKBIA: Ser32 [HPRD, KEA, PhosphoSite, RLIMS-P, SIGNOR, phosphoELM; PMID 10398585, 10723127, 12138192, 12403772, 16007147, 7796813, 8601309, 8657102, 9214631, 9721103]; Ser36 [HPRD, KEA, PhosphoNetworks, PhosphoSite, SIGNOR, phosphoELM; PMID 10398585, 10421793, 10783893, 12138192, 12403772, 16007147, 7796813, 8601309, 8657102, 9721103]; Ser283 [HPRD, KEA, PhosphoNetworks, PhosphoSite, RLIMS-P, SIGNOR, phosphoELM; PMID 8622692]; Ser288 [HPRD, KEA, PhosphoNetworks, PhosphoSite, SIGNOR, phosphoELM; PMID 8622692]; Thr291 [HPRD, KEA, PhosphoNetworks, PhosphoSite, SIGNOR, phosphoELM; PMID 10398585, 8622692]; Ser293 [HPRD, KEA, PhosphoSite, RLIMS-P, SIGNOR, phosphoELM; PMID 8622692, 12167702, 8668171]; Thr299 [PhosphoNetworks, PhosphoSite]
33. NFKBIB: Ser313 [HPRD, PhosphoSite]; Ser315 [HPRD, PhosphoSite, phosphoELM]
34. NKX2-5: Ser164 [HPRD, PhosphoSite, SIGNOR; PMID 9858576]
35. NOL3: Thr211 [HPRD, PhosphoSite]
36. NOTCH1: Ser1900 [PhosphoSite]
37. NPHP1: Ser121 [PhosphoSite, SIGNOR; PMID 16308564]; Ser123 [PhosphoSite, SIGNOR; PMID 16308564]; Ser126 [PhosphoSite, SIGNOR; PMID 16308564]
38. NPM1: Ser125 [PhosphoSite]
39. NR1H3: Ser198 [PhosphoSite, SIGNOR; PMID 18250151]
40. NR3C2: Ser111 [PhosphoSite]; Ser459 [PhosphoSite]
41. NR4A1: Ser152 [PhosphoSite]
42. OCLN: Thr400 [PhosphoSite]; Thr404 [HPRD, KEA, PhosphoSite, phosphoELM; PMID 12804768]; Ser408 [HPRD, KEA, PhosphoSite, phosphoELM; PMID 12804768]
43. OTUB1: Ser16 [PhosphoSite, SIGNOR, Sparser; PMID 25872870, 34785775]
44. OTUD5: Ser177 [PhosphoSite, SIGNOR; PMID 22245969]
45. PACS1: Ser278 [HPRD, KEA, PhosphoSite, SIGNOR, phosphoELM; PMID 14633983, 16977309]
46. PAK1: Ser223 [PhosphoSite]
47. PAWR: Ser231 [PhosphoSite]
48. PAX3: Ser205 [PhosphoSite]
49. PDCD5: Ser119 [HPRD, PhosphoSite, SIGNOR, Sparser, phosphoELM; PMID 19616514, 26077467]
50. PDCL: Ser18 [HPRD, PhosphoSite, SIGNOR, phosphoELM; PMID 16717095]; Ser19 [HPRD, PhosphoSite, SIGNOR; PMID 16717095]; Ser20 [HPRD, PhosphoSite, SIGNOR, phosphoELM; PMID 16717095]; Ser25 [HPRD, PhosphoSite, SIGNOR; PMID 16717095]; Ser296 [HPRD, PhosphoSite, phosphoELM]
51. PDIA6: Ser22 [PhosphoSite]; Ser428 [HPRD, PhosphoSite, phosphoELM]
52. PER2: Ser696 [PhosphoSite]; Ser700 [PhosphoSite]
53. PGK1: Ser256 [PhosphoSite]
54. PGR: Ser81 [HPRD, KEA, PhosphoNetworks, PhosphoSite, SIGNOR, phosphoELM; PMID 7983041]
55. PHF8: Ser854 [PhosphoSite, SIGNOR; PMID 33010150]
56. PIAS1: Ser466 [HPRD, PhosphoSite, SIGNOR, phosphoELM; PMID 19217413]; Ser467 [HPRD, PhosphoSite, SIGNOR, phosphoELM; PMID 19217413]; Ser468 [HPRD, PhosphoSite, SIGNOR, phosphoELM; PMID 19217413]
57. PIK3R1: Ser608 [HPRD, KEA, PhosphoSite, SIGNOR, phosphoELM; PMID 14729945]
58. PIN4: Ser19 [PhosphoSite, SIGNOR; PMID 12860119]; Ser44 [HPRD, KEA, PhosphoSite, phosphoELM; PMID 12860119]
59. PIP4K2A: Ser304 [KEA, PhosphoNetworks, PhosphoSite, SIGNOR, phosphoELM; PMID 10508590]
60. PKD2: Ser812 [HPRD, KEA, PhosphoNetworks, PhosphoSite, SIGNOR, phosphoELM; PMID 14742446]
61. PLD1: Ser610 [PhosphoSite]; Ser611 [PhosphoSite]
62. PML: Ser518 [SIGNOR; PMID 16873060]; Ser560 [HPRD, PhosphoSite, phosphoELM]; Ser561 [HPRD, PhosphoSite, phosphoELM]; Ser562 [HPRD, PhosphoSite]; Ser565 [HPRD, PhosphoSite, SIGNOR, phosphoELM; PMID 16873060]
63. POLR2F: Ser2 [HPRD, KEA, PhosphoSite, phosphoELM; PMID 11486042]
64. PPM1A: Ser375 [KEA; PMID 9688543]; Ser377 [KEA; PMID 17242355, 9688543]
65. PPP1R1B: Ser9 [KEA; PMID 2557337]; Ser42 [KEA]; Ser45 [HPRD, KEA, PhosphoSite, SIGNOR; PMID 2557337]; Ser66 [HPRD, KEA; PMID 2557337]; Ser102 [HPRD, KEA, PhosphoSite, SIGNOR; PMID 2557337]
66. PPP1R2: Ser87 [HPRD, KEA, PhosphoSite, SIGNOR, phosphoELM; PMID 18491316, 18669648, 8288648, 15302935]; Ser121 [HPRD, KEA, PhosphoSite, SIGNOR, phosphoELM; PMID 17287340, 18088087, 18212344, 18491316, 19415658, 19651622, 20068231, 20166139, 8288648, 12697755, 15302935, 17081983, 9405437]; Ser122 [HPRD, KEA, PhosphoSite, SIGNOR, phosphoELM; PMID 17287340, 18088087, 18212344, 18491316, 18767875, 19415658, 19651622, 20068231, 20166139, 8288648, 15302935, 17081983, 9405437]
67. PPP1R2B: Ser121 [PhosphoSite]; Ser122 [PhosphoSite]; Ser127 [PhosphoSite]
68. PPP1R8: Thr19 [KEA; PMID 9407077]; Ser62 [KEA; PMID 9407077]; Thr161 [HPRD, KEA, SIGNOR, phosphoELM; PMID 9407077]; Ser204 [HPRD, KEA, SIGNOR, phosphoELM; PMID 9407077]
69. PRPF3: Thr494 [PhosphoSite, RLIMS-P, SIGNOR; PMID 17932117]
70. PSEN2: Ser7 [HPRD, KEA, PhosphoSite, SIGNOR, phosphoELM; PMID 8972483]; Ser9 [HPRD, KEA, PhosphoSite, SIGNOR, phosphoELM; PMID 8972483]; Ser19 [HPRD, KEA, PhosphoSite, SIGNOR, phosphoELM; PMID 20068231, 8972483]; Ser327 [SIGNOR; PMID 9558331]; Ser329 [HPRD, KEA; PMID 9558331, 9990034]; Ser330 [HPRD, KEA, PhosphoSite, SIGNOR, phosphoELM; PMID 9558331, 9990034]; Ser334 [HPRD, KEA; PMID 9558331]; Ser335 [HPRD, KEA, PhosphoSite, SIGNOR, phosphoELM; PMID 9558331]
71. PSMA3: Ser236 [KEA; PMID 8619999]; Ser243 [HPRD, KEA, PhosphoSite, SIGNOR, phosphoELM; PMID 18767875, 19415658, 19651622, 20068231, 8619999, 12376572, 15302935, 17081983]; Ser250 [HPRD, KEA, PhosphoSite, SIGNOR, phosphoELM; PMID 12376572, 15302935, 17081983, 8619999]
72. PSMD3: Ser6 [PhosphoSite]
73. PTEN: Thr366 [HPRD, KEA, PhosphoSite, SIGNOR, phosphoELM; PMID 12297295, 16107342]; Ser370 [HPRD, KEA, PhosphoNetworks, PhosphoSite, SIGNOR, phosphoELM; PMID 12297295, 11035045, 16107342, 21779440]; Ser380 [HPRD, KEA, PhosphoNetworks, PhosphoSite, SIGNOR, phosphoELM; PMID 10866658, 11035045, 12077256, 21779440]; Thr382 [HPRD, KEA, PhosphoSite, SIGNOR, phosphoELM; PMID 10866658, 11035045, 21779440]; Thr383 [HPRD, PhosphoNetworks, PhosphoSite, RLIMS-P, SIGNOR, phosphoELM; PMID 18723495, 21779440]; Ser385 [HPRD, KEA, PhosphoNetworks, PhosphoSite, SIGNOR, phosphoELM; PMID 11035045, 12077256, 12297295, 15987703, 16107342, 21779440]
74. PTGES3: Ser113 [HPRD, KEA, PhosphoNetworks, PhosphoSite, RLIMS-P, SIGNOR, phosphoELM; PMID 15040786, 16094384, 17081983, 18088087]; Ser118 [HPRD, KEA, PhosphoSite, SIGNOR, phosphoELM; PMID 15040786, 17081983]
75. PTMA: Thr8 [HPRD, PhosphoSite, phosphoELM]; Thr13 [HPRD, KEA, PhosphoSite, phosphoELM; PMID 9099694]; Thr14 [HPRD, KEA, phosphoELM; PMID 9099694]
76. PTPN1: Ser352 [HPRD, KEA, PhosphoSite, phosphoELM; PMID 18691976, 20068231, 9600099, 93259136]; Ser378 [HPRD, KEA, PhosphoSite, phosphoELM; PMID 9600099, 8491187, 93259136]; Ser386 [HPRD, KEA, PhosphoSite, phosphoELM; PMID 8491187, 9600099, 93259136]
77. PTPRC: Ser842 [KEA; PMID 10066810, 15302935]; Ser846 [KEA; PMID 10066810, 15302935, 9111075]; Ser954 [KEA; PMID 10066810]; Ser955 [KEA; PMID 10066810, 15302935]; Ser959 [KEA; PMID 10066810, 15302935, 9111075]; Ser992 [KEA; PMID 10066810]; Ser996 [KEA; PMID 10066810]; Ser1001 [HPRD, PhosphoSite, SIGNOR, phosphoELM; PMID 10066810]; Ser1002 [HPRD, KEA, phosphoELM; PMID 10066810]; Ser1004 [HPRD, PhosphoSite, SIGNOR, phosphoELM; PMID 10066810]; Ser1005 [HPRD, PhosphoSite, SIGNOR, phosphoELM; PMID 10066810]; Ser1009 [HPRD, PhosphoSite, SIGNOR, phosphoELM; PMID 10066810]
78. PTPRCAP: Ser153 [PhosphoSite, SIGNOR; PMID 30482149]
79. PTPRJ: Thr1318 [SIGNOR; PMID 24583284]
80. RAD1: Ser280 [PhosphoSite]; Ser282 [PhosphoSite]
81. RAD17: Ser678 [PhosphoSite]
82. RAD51: Thr13 [PhosphoSite]
83. RAD9A: Ser341 [HPRD, PhosphoSite, phosphoELM]; Ser387 [HPRD, PhosphoSite, phosphoELM]
84. RANGAP1: Ser358 [HPRD, KEA, PhosphoSite, SIGNOR, phosphoELM; PMID 16428860, 18669648]
85. RELA: Ser529 [KEA, PhosphoSite, SIGNOR, Sparser, phosphoELM; PMID 10938077, 27630163]; Ser543 [HPRD, KEA, SIGNOR; PMID 10938077]
86. RGS19: Ser24 [HPRD, KEA, PhosphoSite, SIGNOR, phosphoELM; PMID 10760275, 10993892]; Ser151 [HPRD, KEA, PhosphoSite, phosphoELM; PMID 10993892]
87. RIGI: Thr770 [PhosphoSite, SIGNOR; PMID 21068236]; Ser854 [PhosphoSite, SIGNOR; PMID 21068236]; Ser855 [PhosphoSite, SIGNOR; PMID 21068236]
88. RIOK1: Thr410 [PhosphoSite, SIGNOR; PMID 29384474]
89. RNF7: Thr10 [HPRD, KEA, PhosphoSite, RLIMS-P, SIGNOR, phosphoELM; PMID 12748192]
90. RNPS1: Ser53 [KEA, PhosphoSite, phosphoELM; PMID 15684395]
91. RPS6KA4: Ser324 [PhosphoSite, SIGNOR; PMID 19933278]
92. RPS6KA5: Ser757 [PhosphoSite]; Ser758 [PhosphoSite, phosphoELM]; Ser759 [PhosphoSite]; Ser760 [PhosphoSite]; Thr793 [PhosphoSite]
93. RPS6KB1: Ser40 [KEA; PMID 7777579]
94. RRAD: Ser214 [HPRD, KEA, PhosphoSite, SIGNOR, phosphoELM; PMID 9677319]; Ser257 [HPRD, KEA, PhosphoSite, SIGNOR; PMID 7876254, 9677319]; Ser273 [HPRD, KEA, PhosphoSite, SIGNOR; PMID 7876254, 9677319]; Ser290 [HPRD, KEA, PhosphoSite, SIGNOR; PMID 9677319]; Ser299 [HPRD, PhosphoSite, SIGNOR; PMID 9677319]
95. RRN3: Ser170 [HPRD, PhosphoSite, SIGNOR, phosphoELM; PMID 18559419]; Ser172 [HPRD, PhosphoSite, SIGNOR, phosphoELM; PMID 18559419]
96. SAT1: Thr10 [HPRD, KEA, phosphoELM; PMID 8954982]; Ser146 [HPRD, KEA, PhosphoSite, SIGNOR, phosphoELM; PMID 8954982]; Ser149 [HPRD, KEA, PhosphoSite, SIGNOR, phosphoELM; PMID 8954982]
97. SCN2A: Ser1112 [SIGNOR; PMID 19064667]; Ser1124 [SIGNOR; PMID 19064667]; Ser1126 [SIGNOR; PMID 19064667]
98. SEC63: Ser574 [PhosphoSite, SIGNOR; PMID 23287549]; Ser576 [PhosphoSite, SIGNOR; PMID 23287549]; Ser748 [PhosphoSite, SIGNOR; PMID 23287549]
99. SEPTIN2: Ser218 [HPRD, PhosphoSite, SIGNOR, phosphoELM; PMID 16857012]
100. SERINC3: Ser380 [PhosphoSite, SIGNOR; PMID 30135209]; Ser383 [PhosphoSite, SIGNOR; PMID 30135209]
101. SERPINF1: Ser24 [PhosphoSite]; Ser114 [PhosphoSite]
102. SET: Ser9 [PhosphoSite, SIGNOR; PMID 23374587]
103. SHOX: Ser106 [HPRD, KEA, PhosphoSite, SIGNOR; PMID 16325853]
104. SIRT1: Ser659 [PhosphoSite, SIGNOR; PMID 19236849]; Ser661 [PhosphoSite, SIGNOR; PMID 19236849]
105. SIRT6: Ser338 [PhosphoSite, REACH, Sparser; PMID 27746184]
106. SLBP: Thr61 [HPRD, PhosphoSite, SIGNOR, phosphoELM; PMID 18490441]
107. SLC18A2: Ser511 [HPRD, KEA, PhosphoSite, SIGNOR, phosphoELM; PMID 18088087, 9045708]; Ser513 [HPRD, KEA, PhosphoSite, SIGNOR, phosphoELM; PMID 9045708]
108. SLC29A1: Ser254 [PhosphoSite, SIGNOR; PMID 17520485]
109. SLC3A2: Ser406 [PhosphoSite]; Ser407 [PhosphoSite]; Ser408 [PhosphoSite]; Ser409 [PhosphoSite]; Ser410 [PhosphoSite]; Ser411 [PhosphoSite]; Ser527 [PhosphoSite]; Ser528 [PhosphoSite]; Ser531 [PhosphoSite]; Ser532 [PhosphoSite]
110. SLC4A1: Tyr8 [KEA; PMID 10942405, 1998697, 2065070]; Tyr21 [KEA; PMID 10942405, 1998697, 2065070]; Ser29 [KEA; PMID 1998697, 91152059]; Thr39 [KEA; PMID 1998697]; Thr42 [KEA; PMID 1998697, 9108423]; Thr44 [KEA; PMID 1998697]; Tyr46 [KEA; PMID 1998697, 91152059]; Thr48 [KEA; PMID 1998697]; Thr49 [KEA; PMID 1998697]; Ser50 [KEA; PMID 1998697, 91152059]; Thr54 [KEA; PMID 1998697]
111. SLC9A5: Ser702 [PhosphoSite, SIGNOR; PMID 21296876]; Ser709 [PhosphoSite, SIGNOR; PMID 21296876]; Ser711 [PhosphoSite, SIGNOR; PMID 21296876]; Ser712 [PhosphoSite, SIGNOR; PMID 21296876]; Thr714 [PhosphoSite, SIGNOR; PMID 21296876]
112. SLITRK1: Ser695 [PhosphoSite]
113. SLK: Ser347 [KEA, PhosphoSite, SIGNOR; PMID 16837460]; Ser348 [KEA, PhosphoSite, SIGNOR; PMID 16837460]
114. SMC3: Ser1067 [HPRD, PhosphoSite, SIGNOR, phosphoELM; PMID 18442975]
115. SNAI1: Ser11 [SIGNOR; PMID 19923321]; Ser92 [HPRD, PhosphoSite, SIGNOR, phosphoELM; PMID 19923321]
116. SNCA: Ser87 [SIGNOR; PMID 10617630]; Ser129 [HPRD, KEA, NCI-PID, PhosphoSite, SIGNOR, phosphoELM; PMID 10617630, 10852916, 11813001, 14645218]
117. SP1: Thr579 [HPRD, KEA, SIGNOR, phosphoELM; PMID 9153193]
118. SPIB: Ser37 [HPRD, KEA, SIGNOR, phosphoELM; PMID 10618498]; Ser129 [HPRD, KEA, SIGNOR, phosphoELM; PMID 10618498]; Ser144 [HPRD, KEA, SIGNOR, phosphoELM; PMID 10618498]; Ser146 [HPRD, KEA, SIGNOR, phosphoELM; PMID 10618498]
119. SPP1: Ser148 [KEA; PMID 8663267]
120. SPTBN1: Ser2110 [HPRD, KEA, PhosphoSite, SIGNOR; PMID 17088250, 20068231]; Thr2159 [HPRD, KEA, PhosphoSite, SIGNOR, phosphoELM; PMID 17088250, 18669648, 20068231, 20166139]
121. SQSTM1: Ser403 [PhosphoSite]
122. SRF: Ser77 [HPRD, KEA, PhosphoNetworks, PhosphoSite, SIGNOR, phosphoELM; PMID 1547771, 2046671, 92191991]; Ser79 [HPRD, KEA, PhosphoSite, SIGNOR, phosphoELM; PMID 1547771, 2046671, 92191991]; Ser83 [HPRD, KEA, PhosphoNetworks, PhosphoSite, RLIMS-P, SIGNOR, phosphoELM; PMID 1740119, 18669648, 2046671, 1547771, 92191991]; Ser85 [HPRD, PhosphoNetworks, PhosphoSite, SIGNOR, phosphoELM; PMID 2046671]
123. SRPK1: Ser51 [HPRD, KEA, PhosphoNetworks, PhosphoSite, phosphoELM; PMID 12565829, 17081983]; Ser222 [KEA, phosphoELM; PMID 12565829, 17081983]; Ser555 [KEA, PhosphoNetworks, PhosphoSite, phosphoELM; PMID 12565829]; Ser726 [KEA, phosphoELM; PMID 12565829]
124. SSB: Ser366 [HPRD, KEA, PhosphoNetworks, PhosphoSite, SIGNOR, phosphoELM; PMID 10715123, 15485924, 16083285, 17081983, 9054510, 97207017, 18257391]
125. SSRP1: Ser510 [HPRD, KEA, PhosphoNetworks, PhosphoSite, SIGNOR, phosphoELM; PMID 15659405]; Ser657 [HPRD, KEA, PhosphoSite, SIGNOR, phosphoELM; PMID 15659405, 17287340, 19007248, 20068231]; Ser688 [HPRD, KEA, PhosphoNetworks, PhosphoSite, SIGNOR, phosphoELM; PMID 15659405]
126. STARD10: Ser284 [HPRD, PhosphoSite, SIGNOR, phosphoELM; PMID 17561512]
127. STARD3NL: Ser96 [KEA; PMID 12393907]; Ser210 [KEA; PMID 12393907]
128. STAT1: Ser727 [HPRD, PhosphoSite, phosphoELM]
129. STC2: Ser288 [KEA, PhosphoNetworks, PhosphoSite, phosphoELM; PMID 10947959]
130. STIP1: Ser189 [KEA; PMID 11154072]
131. STMN1: Ser16 [HPRD, KEA, PhosphoSite, phosphoELM; PMID 16964243, 17287340, 17693683, 17924679, 18212344, 18452278, 18669648, 18767875, 19413330, 19415658, 19651622, 19664994, 19664995, 20068231, 8002936, 8376365, 10913145, 17081983, 7925472, 8245003, 94064639]; Ser63 [HPRD, KEA, PhosphoSite, phosphoELM; PMID 17287340, 17924679, 18212344, 18669648, 18767875, 19651622, 20068231, 8002936, 8376365, 10913145, 11415983, 17081983]
132. STX1A: Ser14 [HPRD, KEA, PhosphoSite, SIGNOR, Sparser, phosphoELM; PMID 10844023, 18510355, 9930733, 15822905, 11846792, 32852799]
133. SUB1: Ser9 [HPRD, KEA, PhosphoSite; PMID 7809103]; Ser10 [HPRD, KEA, PhosphoSite; PMID 7809103]; Ser11 [PhosphoSite, phosphoELM]; Ser12 [HPRD, KEA, PhosphoSite, phosphoELM; PMID 18669648, 20068231, 7809103]; Ser13 [HPRD, KEA, PhosphoSite, phosphoELM; PMID 18669648, 20068231, 7809103]; Ser15 [HPRD, KEA, PhosphoSite, phosphoELM; PMID 18669648, 20068231, 7809103]; Ser17 [HPRD, KEA, PhosphoSite, phosphoELM; PMID 18669648, 19651622, 20068231, 7809103]; Ser19 [HPRD, KEA, PhosphoSite, phosphoELM; PMID 18669648, 19651622, 20068231, 7809103]
134. TARDBP: Ser379 [PhosphoSite]; Ser409 [PhosphoSite]; Ser410 [PhosphoSite]
135. TCF4: Ser54 [KEA, PhosphoSite, phosphoELM; PMID 11711551]; Ser55 [KEA, PhosphoSite, phosphoELM; PMID 11711551]; Ser56 [KEA, PhosphoSite, phosphoELM; PMID 11711551]
136. TCF7L2: Ser58 [HPRD, KEA, PhosphoSite, SIGNOR, phosphoELM; PMID 11711551]; Ser59 [HPRD, KEA, PhosphoSite, SIGNOR, phosphoELM; PMID 11711551, 18452278]; Ser60 [HPRD, KEA, PhosphoSite, SIGNOR, phosphoELM; PMID 11711551, 18452278]
137. TCOF1: Thr210 [PhosphoSite, SIGNOR; PMID 25064736]
138. TELO2: Ser485 [PhosphoSite]; Ser487 [PhosphoSite, SIGNOR; PMID 20864032, 23263282]; Ser491 [PhosphoSite, SIGNOR; PMID 20864032, 23263282]
139. TERF1: Thr122 [PhosphoSite, SIGNOR; PMID 18347021]
140. TFAP2A: Ser429 [PhosphoSite, SIGNOR; PMID 21777522]
141. TFPI: Ser30 [KEA, PhosphoNetworks, PhosphoSite, phosphoELM; PMID 2122883]
142. TINF2: Ser396 [PhosphoSite]
143. TLE1: Ser239 [KEA, PhosphoNetworks, PhosphoSite, SIGNOR, phosphoELM; PMID 15367661]; Ser253 [PhosphoSite, SIGNOR; PMID 22354967]
144. TNF: Ser2 [HPRD, KEA, phosphoELM; PMID 8597870]
145. TNFAIP1: Ser278 [HPRD, PhosphoSite, phosphoELM]; Ser280 [HPRD, PhosphoSite, SIGNOR, phosphoELM; PMID 19851886]
146. TOP1: Ser10 [HPRD, PhosphoSite, SIGNOR, phosphoELM; PMID 18408216]; Ser506 [PhosphoSite]
147. TOP2A: Thr1343 [HPRD, KEA, PhosphoNetworks, PhosphoSite, SIGNOR, phosphoELM; PMID 11940573, 18452278, 18669648, 19651622, 20068231, 8939955, 9804834, 17081983, 7499337]; Ser1365 [HPRD, PhosphoSite, SIGNOR; PMID 21254166]; Ser1377 [HPRD, KEA, PhosphoNetworks, PhosphoSite, SIGNOR, phosphoELM; PMID 16964243, 17287340, 18452278, 18669648, 18691976, 18767875, 19007248, 19651622, 19664994, 19664995, 19691289, 20058876, 20068231, 7961967, 15302935, 17081983, 9761967]; Ser1469 [HPRD, KEA, PhosphoSite, phosphoELM; PMID 10942766, 18452278, 18669648, 19651622, 19691289, 20068231]; Ser1525 [HPRD, KEA, PhosphoNetworks, PhosphoSite, SIGNOR, phosphoELM; PMID 16565220, 16964243, 18452278, 18669648, 19007248, 19651622, 20068231, 7961967, 17081983, 9761967, 19098900]
148. TP53: Ser6 [PhosphoSite]; Thr18 [HPRD, KEA, PhosphoSite, phosphoELM; PMID 10747897, 10951572, 11709713, 11883897, 10606744, 10673501, 11551930]; Ser46 [PhosphoSite]; Thr55 [PhosphoSite]; Ser149 [PhosphoSite]; Thr150 [PhosphoSite]; Thr155 [HPRD, KEA, PhosphoSite, SIGNOR; PMID 12628923]; Ser392 [HPRD, KEA, PhosphoSite, RLIMS-P, SIGNOR, phosphoELM; PMID 10348343, 10747897, 10884347, 19413330, 1088347, 16083285, 16552184, 9315650, 7936649]
149. TSPY1: Thr300 [HPRD, KEA, PhosphoSite, SIGNOR; PMID 16426576]
150. TTI1: Ser828 [PhosphoSite, SIGNOR; PMID 23263282]
151. TUBB3: Ser444 [PhosphoSite]
152. TWIST1: Ser18 [PhosphoSite, SIGNOR; PMID 21559372]; Ser20 [PhosphoSite, SIGNOR; PMID 21559372]
153. TYMS: Ser124 [PhosphoSite]
154. UBA1: Ser13 [HPRD, KEA, PhosphoSite, phosphoELM; PMID 8663123]
155. UBE2R2: Ser233 [HPRD, KEA, PhosphoNetworks, PhosphoSite, SIGNOR, phosphoELM; PMID 12037680, 18669648]
156. UIMC1: Ser44 [PhosphoSite]; Ser46 [PhosphoSite]
157. USP7: Ser18 [PhosphoSite, SIGNOR; PMID 22361354]
158. VAMP4: Ser30 [HPRD, KEA, PhosphoSite, SIGNOR, phosphoELM; PMID 14608369, 15345747, 18452278, 18578522, 18669648, 18691976, 19651622, 19664994, 20058876, 20068231, 20166139, 17081983]
159. VDR: Ser208 [HPRD, KEA, PhosphoNetworks, PhosphoSite, RLIMS-P, SIGNOR, phosphoELM; PMID 8384219, 8622969, 17368182]; Ser258 [HPRD, PhosphoSite, phosphoELM]
160. VHL: Ser33 [PhosphoSite]; Ser38 [PhosphoSite]; Ser43 [PhosphoSite]
161. VPS72: Ser41 [KEA, phosphoELM; PMID 7702631]; Ser51 [KEA, phosphoELM; PMID 7702631]; Ser59 [KEA, phosphoELM; PMID 7702631]; Ser71 [KEA, phosphoELM; PMID 7702631]
162. VTN: Thr69 [HPRD, KEA, PhosphoNetworks, PhosphoSite, SIGNOR, phosphoELM; PMID 9733784]; Thr76 [HPRD, KEA, PhosphoNetworks, PhosphoSite, SIGNOR, phosphoELM; PMID 9733784]
163. WAS: Tyr291 [KEA; PMID 10068673, 12235133, 12769846, 12769847, 15592455, 9742969]; Ser483 [HPRD, KEA, PhosphoNetworks, PhosphoSite, SIGNOR, phosphoELM; PMID 12769847, 18088087]; Ser484 [HPRD, KEA, PhosphoNetworks, PhosphoSite, SIGNOR, phosphoELM; PMID 12769847, 18088087]
164. WASF2: Ser482 [HPRD, PhosphoSite, SIGNOR; PMID 19012317]; Ser484 [HPRD, PhosphoSite, SIGNOR; PMID 19012317]; Ser488 [HPRD, PhosphoSite, SIGNOR; PMID 19012317]; Ser489 [HPRD, PhosphoSite]; Ser497 [PhosphoSite, SIGNOR; PMID 19012317]
165. WEE1: Ser121 [KEA, PhosphoSite, SIGNOR, phosphoELM; PMID 16085715]; Thr187 [KEA; PMID 16964243]; Thr190 [KEA; PMID 16964243]; Ser193 [KEA; PMID 16964243]
166. XK: Ser383 [KEA, phosphoELM; PMID 9647734]
167. XPC: Ser94 [PhosphoSite, SIGNOR; PMID 29660033]; Ser129 [PhosphoSite]
168. XRCC1: Ser408 [PhosphoNetworks, PhosphoSite]; Ser409 [PhosphoNetworks, PhosphoSite]; Ser410 [PhosphoNetworks, PhosphoSite]; Ser416 [PhosphoSite]; Ser418 [PhosphoSite]; Ser421 [PhosphoSite]; Ser461 [HPRD, KEA, PhosphoSite; PMID 15066279, 18452278]; Ser475 [HPRD, KEA, PhosphoSite, SIGNOR, phosphoELM; PMID 15066279, 18452278]; Ser485 [HPRD, KEA, PhosphoNetworks, PhosphoSite, SIGNOR, phosphoELM; PMID 15066279, 18452278, 20471329]; Thr488 [HPRD, KEA, PhosphoNetworks, PhosphoSite, SIGNOR, phosphoELM; PMID 15066279, 20471329]; Tyr515 [PhosphoSite]; Ser518 [HPRD, KEA, PhosphoNetworks, PhosphoSite, SIGNOR, phosphoELM; PMID 15066279, 15367657, 20471329]; Thr519 [HPRD, KEA, PhosphoNetworks, PhosphoSite, SIGNOR, phosphoELM; PMID 15066279, 18452278, 15367657, 20471329]; Thr523 [HPRD, KEA, PhosphoNetworks, PhosphoSite, SIGNOR, phosphoELM; PMID 15066279, 20471329]; Ser525 [KEA, PhosphoNetworks, PhosphoSite, phosphoELM; PMID 15066279]; Ser578 [PhosphoSite]
169. XRCC4: Thr233 [PhosphoSite]
170. YWHAQ: Ser232 [PhosphoSite, SIGNOR; PMID 25862939]
171. YY1: Ser118 [HPRD, PhosphoSite, SIGNOR, phosphoELM; PMID 23226345]
172. ZC3H8: Thr32 [PhosphoSite]